A human network variation map (an asterisk marks a variant)

[Members]
* PKR-eIF2alpha signaling pathway (N00571): EIF2AK2 -> EIF2S1 -| EIF2B
* IAV NP to PKR-eIF2alpha signaling pathway (N00726): NP -| DNAJB1 -| DNAJC3 -| EIF2AK2
* HSV US11 to PKR-eIF2alpha signaling pathway (N00573): US11 -| EIF2AK2
* MV C to PKR-eIF2alpha signaling pathway (N00696): C -| EIF2AK2
* HSV ICP34.5 to PKR-eIF2alpha signaling pathway (N00572): ICP34.5 == PPP1C -| EIF2S1
* IAV NS1 to PKR-eIF2alpha signaling pathway (N00725): NS1 -| EIF2AK2

The map described above: PKR-eIF2alpha signaling (viruses)
KEGG network variation map nt06138, Homo sapiens
Category: Viral and bacterial infections
